Regulon: HxlR regulon
Species: Bacillus amyloliquefaciens FZB42
Database: RegPrecise 3
Biological process: Ribulose monophosphate pathway
Effector: Formaldehyde
Regulator family: HxlR
Regulator locus tag: RBAM_003640
Regulog: HxlR - Bacillales
Regulator type: Transcription factor
Regulation mode: activator
Size: 2 genes in 1 operons
Method: comparative genomics reconstruction; positions are relative to the first gene's start codon

Regulated operons:
Operon hxlA-hxlB
  Site: AAAGTGCGTACTTC at -72 (score 5.6)
  hxlA (RBAM_003630): 3-hexulose-6-phosphate synthase (EC 4.1.2.43)
  hxlB (RBAM_003620): 6-phospho-3-hexuloisomerase (EC 5.3.1.27)
